Iminoglycine
KEGG compound C15809
Also called: Iminoacetic acid; 2-Iminoacetate

## Properties
  Formula: C2H3NO2
  Exact mass: 73.0164
  Mol weight: 73.05

## Reactions
  Glycine + Oxygen <=> Iminoglycine + Hydrogen peroxide (R07463, EC 1.4.3.19)
  Iminoglycine + H2O <=> Glyoxylate + Ammonia (R10245, EC 1.4.3.19)
  L-Tyrosine + S-Adenosyl-L-methionine + Reduced acceptor <=> Iminoglycine + 4-Cresol + 5'-Deoxyadenosine + L-Methionine + Acceptor (R10246, EC 4.1.99.19)
  1-Deoxy-D-xylulose 5-phosphate + Iminoglycine + Thiocarboxy-[sulfur-carrier protein] <=> 2-[(2R,5Z)-2-Carboxy-4-methylthiazol-5(2H)-ylidene]ethyl phosphate + Sulfur-carrier protein + 2 H2O (R10247, EC 2.8.1.10)
  5-Amino-6-(1-D-ribitylamino)uracil + L-Tyrosine + S-Adenosyl-L-methionine <=> 5-Amino-5-(4-hydroxybenzyl)-6-(D-ribitylimino)-5,6-dihydrouracil + Iminoglycine + L-Methionine + 5'-Deoxyadenosine (R12161, EC 2.5.1.147)

## Pathways
  Thiamine metabolism (map00730)
  Metabolic pathways (map01100)
  Biosynthesis of cofactors (map01240)

## Modules
  Thiamine biosynthesis, prokaryotes, AIR (+ DXP/tyrosine) => TMP/TPP (M00127)
  Thiamine biosynthesis, prokaryotes, AIR (+ DXP/glycine) => TMP/TPP (M00895)

## Cross-references
  CAS: 4472-12-2
  PubChem: 47205134
  ChEBI: 53647
  NIKKAJI: J478.944J
